# The Voltage-gated Ion Channel (VIC) Superfamily (TC 1.A.1) (part 2 of 6)

Transporter Classification Database family. Class 1: Channels/Pores; subclass 1.A: α-Type Channels. Superfamily: VIC Superfamily. 287 transport systems.

1.A.1.4.1  K+ channel, AKT1; may form heteromeric channels with KC1 (TC # 1.A.1.4.9) (Geiger et al., 2009).
Example: AKT1 of Arabidopsis thaliana [Plants]
Protein: AKT1 (Q38998) - Potassium channel AKT1 - Arabidopsis thaliana (Mouse-ear cress) - 5 TMS - Cell membrane / Multi-pass membrane protein
Structures: 5AAR
PMIDs: 1585180, 8555458, 10617197, 14593172, 8820606, 9218788, 9572739, 11500563, 12678562, 16814720, 16895985, 17898163
Pfam: PF00023, PF00027, PF11834, PF00520

1.A.1.4.2  K+channel, KDC1 (voltage and pH-dependent; inward rectifying). Does not form homomeric channels. The C-terminus functions in the formation of heteromeric complexes with other potassium alpha-subunits such as KAT1 (1.A.1.4.7) (Naso et al., 2009).
Example: KDC1 of Daucus carota [Plants]
Substrates: potassium(1+)
Protein: Q9SCF5 - KDC1 - Daucus carota (Carrot) - 6 TMS - Cell membrane / Multi-pass membrane protein
PMIDs: 10970888
Pfam: PF00027, PF11834, PF00520

1.A.1.4.3  Inward rectifying, pH-independent K+ channel, KZM1 (Philippar et al., 2003)PlantsKZM1 of Zea mays (CAD18901)
Substrates: potassium(1+)
Protein: Q8VX27 - KZM1 - Zea mays (Maize) - 6 TMS - Endoplasmic reticulum membrane / Multi-pass membrane protein
PMIDs: 12611901
Pfam: PF00027, PF11834, PF00520

1.A.1.4.4  Guard cell outward rectifying K+ out channel, GORK, controls leaf stomatal pore opening (by increasing solute content) and closing (by decreasing solute content), which in turn controls gas and water loss (Schroeder, 2003).
Example: GORK of Arabidopsis thaliana (CAC17380) [Plant]
Substrates: potassium(1+)
Protein: GORK (Q94A76) - Potassium channel GORK - Arabidopsis thaliana (Mouse-ear cress) - 7 TMS - Membrane / Multi-pass membrane protein
PMIDs: 11113445, 14593172, 11728473, 11500563, 12671068, 14596925
Pfam: PF00023, PF00027, PF11834, PF00520

1.A.1.4.5  Root stelar K+ outward rectifying channel, SKOR (involved in K+ release into the xylem sap; part of the plant water stress response) (Gaymard et al., 1998). PlantSKOR of Arabidopsis thaliana (AAF26975)
Substrates: potassium(1+)
Protein: SKOR (Q9M8S6) - Potassium channel SKOR - Arabidopsis thaliana (Mouse-ear cress) - 7 TMS - Membrane / Multi-pass membrane protein
PMIDs: 9741629, 11130713, 10682858, 11500563, 12678562
Pfam: PF00023, PF00027, PF11834, PF00520

1.A.1.4.6  Heterotetrameric K+ channel, KAT2/AKT2. Forms heteromeric channels (2:2 stoichiometry) with KAT1 (1.A.1.4.7) (Lebaudy et al., 2010) (Properties differ from those of homomeric channels; Xicluna et al., 2007)
Example: AKT2/KAT2 of Arabidopsis thaliana AKT2 (Q38898) KAT2 (Q38849) [Plants]
Proteins: KAT2 (Q38849) - Potassium channel KAT2 - Arabidopsis thaliana (Mouse-ear cress) - 6 TMS - Membrane / Multi-pass membrane protein; AKT2 (Q38898) - Potassium channel AKT2/3 - Arabidopsis thaliana (Mouse-ear cress) - 7 TMS - Membrane / Multi-pass membrane protein
PMIDs: 8552711, 8549795, 10617198, 10377458, 9916143, 10852932, 11181729, 11500563, 12447548, 12034902, 12172027, 12678562, 11042178
Pfam: PF00023, PF00027, PF11834, PF00520

1.A.1.4.7  The voltage-sensitive inward rectifying K+ channel, KAT1 (similar to 1.A.1.4.3; activated by protein 14-3-3 (AAF87262)) (Sottocornola et al., 2006). May also transport Na+ and Cs+ (Nakamura and Gaber, 2009). Forms heterotetrameric channels with KAT2 with a stoichiometry of 2:2 (Lebaudy et al., 2010).
Example: KAT1 of Arabidopsis thaliana (Q39128) [Plants]
Substrates: sodium(1+), potassium(1+), ammonium
Protein: KAT1 (Q39128) - Potassium channel KAT1 - Arabidopsis thaliana (Mouse-ear cress) - 6 TMS - Membrane / Multi-pass membrane protein
Structures: 5NWJ, 6V1X, 6V1Y, 7CAL
PMIDs: 1570292, 7480337, 8798465, 9679202, 8966547, 7592636, 8755614, 8995396, 9368418, 9688573, 9635749, 9834140, 9916143, 10206968, 11042178, 11500563
Pfam: PF00027, PF11834, PF00520

1.A.1.4.8  Inward rectifying Shaker K+ channel SPIK (AKT6) (expressed in pollen, and involved in pollen tube development) (Mouline et al., 2002). PlantsSPIK of Arabidopsis thaliana (Q8GXE6)
Substrates: potassium(1+)
Protein: AKT6 (Q8GXE6) - Potassium channel AKT6 - Arabidopsis thaliana (Mouse-ear cress) - 6 TMS - Membrane / Multi-pass membrane protein
PMIDs: 11825875, 10617197, 11910074, 10852932, 11500563
Pfam: PF00023, PF00027, PF11834, PF00520

1.A.1.4.9  The KC1 (KAT3) potassium channel-like subunit; regulates other channels such as AKT1 (1.A.1.4.1) and KAT1 (1.A.1.4.7) (Duby et al., 2008); may form heteromeric channels with AKT1 (Geiger et al., 2009). It forms a tripartite SNARE-K+ channel complex which regulates KAT3 channel opening (Honsbein et al., 2009).
Example: KC1 of Arabidopsis thaliana (P92960) [Plants]
Substrates: potassium(1+)
Protein: KAT3 (P92960) - Potassium channel KAT3 - Arabidopsis thaliana (Mouse-ear cress) - 7 TMS - Membrane / Multi-pass membrane protein
PMIDs: 10617198, 14593172, 11500563, 11904452, 12678562
Pfam: PF00027, PF11834, PF00520

1.A.1.4.10  Inward rectifier K+ channel AKT1 (45% identical to 1.A.1.4.1; 944aas) (Garciadeblas et al., 2007).
Example: Akt1 of Physcomitrella patens (A5PH36) [Mosses]
Substrates: potassium(1+)
Protein: LOC112282511 (A5PH36) - AKT1 inward rectifier channel - Physcomitrella patens (Moss) - 7 TMS - Membrane / Multi-pass membrane protein
Pfam: PF00023, PF00027, PF11834, PF00520

1.A.1.4.11  Potassium channel, KCN11. The UniProt entry included here is not complete. The correct gene ID is Cre06.g278111 in the Chlamydomonas genome database Phytozome. The complete sequence and description of its function are published by Xu et al. (2016). KCN11 is a 6 TMS organelle K+ channel found exclusively in the contractile vacuole. It is required for osmoregulation under hypotonic conditions (Xu et al. 2016).
Example: KCN11 of Chlamydomonas reinhardtii (Chlamydomonas smithii) [Eukaryota, Viridiplantae, Chlorophyta]
Substrates: potassium(1+)
Protein: A8J968 - Predicted protein - Chlamydomonas reinhardtii - 4 TMS

1.A.1.4.12  Synthetic light-sensitive K+ channel, BLINK2, of 406 aas and 2 TMSs with a P-loop between the two TMSs (residues 158 - 233). Residues 8 - 142 are derived from residues 403 - 537 of NPH1-1, a light-sensitive ser/thr protein kinase of the oat plant, Avena sativa ( acc # AAC05083); residues 143 - 234 are derived from residues 3 - 94 of the Paramecium bursaria Chlorella virus 1 (PBCV-1) K+ channel, Kcv1 (TC# 1.A.1.12.1); residues 235 - 404 derive from residues 506 - 675 of another K+ channel protein, KAT1 (TC# 1.A.1.12.1). BLINK1 has been used to manipulate stomatal kinetics to improve carbon assimilation, water use, and growth of A. thaliana (Papanatsiou et al. 2019).
Example: Synthetic light-sensitive K+ channel, BLINK2.
Substrates: potassium(1+)
Protein: AYS76116 - AYS76116.1 BLINK2 - synthetic construct - 3 TMS

1.A.1.4.13  Outwardly rectifying potassium channel, SPORK2, of 843 aas and 6 or 7 TMSs in a 4 +2 + 1 TMS arrangement. The rain tree Samanea saman folds its leaves upon rainfall. Rain perception is in fact a temperature-sensing process, and that Samanea possess an ion channel with a strong temperature sensitivity that is involved in leaf movement (Dreyer and Vergara-Valladares 2023).
Example: SPORK2 of Samanea saman [Eukaryota, Viridiplantae, Streptophyta]
Substrates: potassium(1+)
Protein: BBE49533.1 - outwardly rectifying potassium channel - Samanea saman - 5 TMS

1.A.1.5.1  Cyclic nucleotide-gated (CNG) nonselective cation channel (PNa+ /PK+ ≈ 1.0)AnimalsCNG channel of Ictalurus punctatus
Substrates: sodium(1+), potassium(1+)
Protein: P55934 - Cyclic nucleotide-gated cation channel - Ictalurus punctatus (Channel catfish) (Silurus punctatus) - 6 TMS - Membrane / Multi-pass membrane protein
PMIDs: 1370374
Pfam: PF00027, PF00520

1.A.1.5.2  Hyperpolarization-activated and cyclic nucleotide-gated K+ channel, HCN (bCNG-1) (PNa+/PK+ ≈ 0.3). The human orthologue (O88703) is 863 aas in length and catalyzes mixed monovalent cation currents K+:Na+= 4:1 (Lyashchenko and Tibbs et al., 2008). Biel et al. (2009) present a detailed review of hyperpolarization-activated cation-channels.
Example: HCN of Mus musculus [Animals]
Substrates: potassium(1+)
Protein: Hcn1 (O88704) - Potassium/sodium hyperpolarization-activated cyclic nucleotide-gated channel 1 - Mus musculus (Mouse) - 3 TMS - Membrane / Multi-pass membrane protein
Structures: 3U0Z
PMIDs: 9405696, 9634236, 16141072, 9630217, 11420311, 11459060, 11675786, 12089064, 12034718, 12351622, 17114649
Pfam: PF00027, PF00520, PF08412

1.A.1.5.3  Heterotetrameric (3A:1B) rod photoreceptor cyclic GMP-gated cation channel, CNG (Zhong et al., 2002). Defects produce channelopathies (Biel& Michalakis, 2007). AnimalsCNG of Homo sapiens Subunit A1 (CNGA1) Subunit B1 (CNGB1)
Substrates: cation, inorganic cation
Proteins: CNGA1 (P29973) - Cyclic nucleotide-gated channel alpha-1 - Homo sapiens (Human) - 6 TMS - Membrane / Multi-pass membrane protein; CNGB1 (Q14028) - Cyclic nucleotide-gated channel beta-1 - Homo sapiens (Human) - 6 TMS - Membrane / Multi-pass membrane protein
OMIM: 123825, 268000, 600724
PMIDs: 1372902, 1379636, 14702039, 15815621, 7532814, 7479749, 15570217, 7682292, 7590744, 8766832, 9535905, 15616553, 10717482, 15195096, 16407240, 16280326, 11379879
Pfam: PF00027, PF00520

1.A.1.5.4  Olfactory heteromeric cyclic nucleotide-gated cation (mainly Na+, Ca2+) channel CNGA2/CNGA4/CNGB1b (present in sensory cilia of olfactory receptor neurons; activated by odorant-induced increases in cAMP concentration) (Michalakis et al., 2006).AnimalsCNGA2 complex of Mus musculus CNGA2 (Q62398) CNGA4 (AAI07349) CNGB1b (NP_001288)
Substrates: calcium(2+), sodium(1+)
Proteins: Cnga4 (Q3UW12) - Cyclic nucleotide-gated channel alpha-4 - Mus musculus (Mouse) - 7 TMS - Membrane / Multi-pass membrane protein; Cnga2 (Q62398) - Cyclic nucleotide-gated channel alpha-2 - Mus musculus (Mouse) - 6 TMS - Membrane / Multi-pass membrane protein; Cngb1 (Q80XL8) - Cngb1 protein - Mus musculus (Mouse) - 6 TMS - Membrane / Multi-pass membrane protein
PMIDs: 8841933, 16141072, 15489334, 11739959, 12649326
Pfam: PF00027, PF00520

1.A.1.5.5  The cyclic nucleotide-gated ion (K+, Rb+, Cs+) channel, CNGC1 (inward rectifying) (functions in heavy metal and cation transport, as does CNGC10).PlantsCNGC1 of Arabidopsis thaliana (O65717)
Substrates: potassium(1+), rubidium(1+), caesium(1+)
Protein: CNGC1 (O65717) - Cyclic nucleotide-gated ion channel 1 - Arabidopsis thaliana (Mouse-ear cress) - 6 TMS - Cell membrane / Multi-pass membrane protein
PMIDs: 14593172, 10341447, 10767408, 11115134, 11500563, 11842144
Pfam: PF00027, PF00520

1.A.1.5.6  The cyclic nucleotide-gated ion (K+, Rb+, Cs+) channel, CNGC2 (functions in plant defense responses, as does CNGC4)PlantsCNGC2 of Arabidopsis thaliana (O65718)
Substrates: potassium(1+), rubidium(1+), caesium(1+)
Protein: CNGC2 (O65718) - Cyclic nucleotide-gated ion channel 2 - Arabidopsis thaliana (Mouse-ear cress) - 6 TMS - Cell membrane / Multi-pass membrane protein
PMIDs: 10557223, 10900264, 11130714, 10341447, 10767408, 11506354, 11500563, 12805601
Pfam: PF00027

1.A.1.5.7  The cyclic nucleotide-gated ion (K+, Rb+, Cs+) channel, HLM1 (CNGC4) (mediates the hypersensitive response (HR) of plants in programmed cell death.) Mutants show abnormal cell death and resistance to infection by Pseudomonas syringae (Balagué et al., 2003).
Example: HLM1 of Arabidopsis thaliana (Q94AS9) [Plants]
Substrates: potassium(1+), rubidium(1+), caesium(1+)
Protein: CNGC4 (Q94AS9) - Cyclic nucleotide-gated ion channel 4 - Arabidopsis thaliana (Mouse-ear cress) - 7 TMS - Cell membrane / Multi-pass membrane protein
PMIDs: 10341447, 9679202, 14593172, 11500563, 12566578
Pfam: PF00027

1.A.1.5.8  The non-selective cation transporter involved in germination, CNGC3 (Gobert et al., 2006)plantsCNG3 of Arabidopsis thaliana (Q9SKD7)
Substrates: cation
Protein: CNGC3 (Q9SKD7) - Probable cyclic nucleotide-gated ion channel 3 - Arabidopsis thaliana (Mouse-ear cress) - 6 TMS - Cell membrane / Multi-pass membrane protein
PMIDs: 10341447, 10617197, 14593172, 11500563
Pfam: PF00520

1.A.1.5.9  The cyclic nucleotide-gated K+ channel, Sp-tetraKCNG (2238 aas) (Galindo et al., 2007)AnimalsSp-tetraKCNG of Strongylocentrotus purpuratus (ABN14774)
Substrates: potassium(1+)
Protein: tetrakcng (A3EYY6) - Sp-tetraKCNG - Strongylocentrotus purpuratus - 24 TMS - Membrane / Multi-pass membrane protein
PMIDs: 17254550
Pfam: PF00027, PF00520, PF07885

1.A.1.5.10  Orthologue K+/Na+ pacemaker channel, Hcn4 (Scicchitano et al., 2012). Hyperpolarization-activated cyclic nucleotide-regulated HCN channels underlie the Na+-K+ permeable IH pacemaker current. As with other voltage-gated members of the 6-transmembrane KV channel superfamily, opening of HCN channels involves dilation of a helical bundle formed by the intracellular ends of S6, but this is promoted by inward, not outward, displacement of S4. Direct agonist binding to a ring of cyclic nucleotide-binding sites, one of which lies immediately distal to each S6 helix, imparts cAMP sensitivity to HCN channel opening. At depolarized potentials, HCN channels are further modulated by intracellular Mg2+ which blocks the open channel pore and blunts the inhibitory effect of outward K+ flux. Lyashchenko et al. 2014 showed that cAMP binding to the gating ring enhances not only channel opening but also the kinetics of Mg2+ block. Mutations in HCN4 cause sick sinus and the Brugada syndrome, cardiac abnormalities. HCN4 is associated with famiial sinus bradycardia (Boulton et al. 2017). Activation of Hcn4 by cAMP has been reviewed (Porro et al. 2020). The HCN1-4 channel family is responsible for the hyperpolarization-activated cation current If/Ih that controls automaticity in cardiac and neuronal pacemaker cells. Saponaro et al. 2021 presented cryo-EM structures of HCN4 in the presence or absence of bound cAMP, displaying the pore domain in closed and open conformations. Analysis of cAMP-bound and -unbound structures shed light on how ligand-induced transitions in the channel cytosolic portion mediate the effect of cAMP on channel gating and highlighted the regulatory role of a Mg2+ coordination site formed between the C-linker and the S4-S5 linker. Comparison of open/closed pore states shows that the cytosolic gate opens through concerted movements of the S5 and S6 transmembrane helices. Furthermore, in combination with molecular dynamics analyses, the open pore structures provide insights into the mechanisms of K+/Na+ permeation (Saponaro et al. 2021).
Example: Hcn4 of Homo sapiens (Q9Y3Q4) [Eukaryota, Metazoa, Chordata]
Substrates: sodium(1+), potassium(1+)
Protein: HCN4 (Q9Y3Q4) - Potassium/sodium hyperpolarization-activated cyclic nucleotide-gated channel 4 - Homo sapiens (Human) - 6 TMS - Membrane / Multi-pass membrane protein
Structures: 2MNG, 3OTF, 3U11, 4HBN, 4KL1, 4NVP, 6GYN, 6GYO
PMIDs: 10228147, 10430953, 19165230, 15123648, 16407510, 20662977
Pfam: PF00027, PF00520, PF08412

1.A.1.5.11  Hyperpolarization-activated cyclic nucleotide-gated (HCN) inward current-carrying cationic channel, I(f), (HCN2/HCN4) (Ye and Nerbonne, 2009). Functional interactions between the HCN2 TM region and C-terminal region govern multiple CNB fold-mediated mechanisms, implying that the molecular mechanisms of autoinhibition, open-state trapping, and Quick-Activation include participation of TM region structures (Page et al. 2020). Rhythmic activity in pacemaker cells, as in the sino-atrial node in the heart, depends on the activation of HCN channels. As in depolarization-activated K+ channels, the fourth transmembrane segment S4 functions as the voltage sensor in hyperpolarization-activated HCN channels (Wu et al. 2021). S4 in HCN channels moves in two steps in response to hyperpolarizations, and the second S4 step correlates with gate opening (Wu et al. 2021). It is a nuclear hormone receptor that binds estrogens with an affinity similar to that of ESR1/ER-alpha, and activates expression of reporter genes containing estrogen response elements (ERE) in an estrogen-dependent manner (Koyama et al. 2010). It may lack ligand binding ability and has no or only very low ERE binding activity, resulting in the loss of ligand-dependent transactivation ability. Male moujse ejaculation drives sexual satiety and selectively activates Esr2neurons in the BNSTpr of both sexes (Zhou et al. 2023). Changes in binding affinity, rather than changes in cAMP concentration, can modulate HCN channels (Porro et al. 2024). HCN2 deficiency correlates with memory deficits and hyperexcitability of dCA1 pyramidal neurons in Alzheimer's disease (Zhang et al. 2025).
Example: HCN2/HCN4 channels of Homo sapiens HCN2 (Q9UL51) HCN4 (Q9Y3Q4) [Eukaryota, Metazoa, Chordata]
Substrates: cation
Proteins: HCN2 (Q9UL51) - Potassium/sodium hyperpolarization-activated cyclic nucleotide-gated channel 2 - Homo sapiens (Human) - 8 TMS - Membrane / Multi-pass membrane protein; HCN4 (Q9Y3Q4) - Potassium/sodium hyperpolarization-activated cyclic nucleotide-gated channel 4 - Homo sapiens (Human) - 6 TMS - Membrane / Multi-pass membrane protein
Structures: 2MPF, 3U10, 2MNG, 3OTF, 3U11, 4HBN, 4KL1, 4NVP, 6GYN, 6GYO
PMIDs: 10228147, 10430953, 19165230, 15123648, 16407510, 10524219, 15057824, 9630217, 20662977
Pfam: PF00027, PF00520, PF08412

1.A.1.5.12  Cyclic nucleotide-gated cation channel α3 (CNGA3 or CNG3); photoreceptor cGMP-gated channel α-subunit. Also possibly expressed in inner ear cell cells where it binds to an intracellular C-terminal domain of EMILIN1 (Selvakumar et al., 2012). Elastic network model analysis of the CNGA3 channel supports a modular model of allosteric gating, according to which protein domains are quasi-independent: they can move independently but are coupled to each other allosterically (Gofman et al. 2014). An intact S4 is required for proper protein folding and/or assembly involving two glycosylation sites in the endoplasmic reticulum membrane (Faillace et al. 2004). It may function with CNGB3 (TC# 1.A.1.5.37; Q9NQW8; 809 aas and 6 TMSs). CNGA3 and CNGB3 variants give rise to achromatopsia (Manav Yigit et al. 2025).
Example: CNGA3 of Homo sapiens (Q16281) [Eukaryota, Metazoa, Chordata]
Substrates: cation
Protein: CNGA3 (Q16281) - Cyclic nucleotide-gated channel alpha-3 - Homo sapiens (Human) - 4 TMS - Membrane / Multi-pass membrane protein
Structures: 3SWY
PMIDs: 9517456, 15815621, 15489334, 7532814, 10888875, 15134637, 9662398, 11536077, 14757870, 15743887, 15712225, 18521937, 21901789
Pfam: PF00027, PF00520

1.A.1.5.13  Trout cyclic nucleotide-gated cation channel α3 (CNGA3 or CNG3). Expressed in inner ear cell cells where it binds to an intracellular C-terminus domain of EMILIN1 (Selvakumar et al., 2012).
Example: CNGA3 of Oncorhynchus mykiss (G9BHJ0) [Eukaryota, Metazoa, Chordata]
Substrates: cation
Protein: G9BHJ0 - Cyclic nucleotide gated ion channel alpha 3 variant 3 - Oncorhynchus mykiss (Rainbow trout) - 4 TMS
Pfam: PF00027, PF00520, PF06459

1.A.1.5.14  Probable cyclic nucleotide-gated ion channel 6 (AtCNGC6) (Cyclic nucleotide- and calmodulin-regulated ion channel 6)
Example: CNGC6 of Arabidopsis thaliana [Eukaryota, Viridiplantae, Streptophyta]
Substrates: ion
Protein: CNGC6 (O82226) - Probable cyclic nucleotide-gated ion channel 6 - Arabidopsis thaliana (Mouse-ear cress) - 6 TMS - Cell membrane / Multi-pass membrane protein
Structures: 1WGP
PMIDs: 10341447, 10617197, 11500563
Pfam: PF00027, PF00520

1.A.1.5.15  Cyclic nucleotide gated K+ channel of 650 aas
Example: Channel of Naegleria gruberi [Eukaryota, Heterolobosea]
Substrates: potassium(1+)
Protein: NAEGRDRAFT_68977 (D2VJB4) - Predicted protein - Naegleria gruberi (Amoeba) - 7 TMS

1.A.1.5.16  Cyanobacterial cyclic nuceotide K+ channel of 454 aas (Brams et al. 2014).
Example: Channel of Trichodesmium erythraeum [Bacteria, Cyanobacteriota]
Substrates: potassium(1+)
Protein: Q10V66 - Cyclic nucleotide-binding protein - Trichodesmium erythraeum (strain IMS101) - 6 TMS

1.A.1.5.17  Cyclic nucleotide-gated K+channel, SthK, of 430 aas, probably with 6 TMSs in a 2 + 2 + 1 + P-loop + 1 TMS arrangement. The channel is activated by cAMP, not by cGMP, and is highly specific for K+ over Na+. It has a C-terminal hydrophilic cAMP-binding domain linked to the 6 TMS channel domain (Brams et al. 2014). An SthK C-linker domain is essential for coupling cyclic nucleotide binding to channel opening (Evans et al. 2020). An agonist-dependent conformational change in which residues of the B'-helix displayed outward movement with respect to the symmetry axis of the channel in the presence of cAMP was observed, but not with the partial agonist, cGMP. This conformational rearrangement was observed both in detergent-solubilized SthK and in channels reconstituted into lipid nanodiscs. In addition to outward movement of the B'-helix, channel activation involves upward translation of the cytoplasmic domain with formation of state-dependent interactions between the C-linker and the transmembrane domain (Evans et al. 2020). Three-deminsional structures are available (7RSY_A-D). SthK is active in a sparsely tethered lipid bilayer membranes (Andersson et al. 2023).
Example: Channel of Spirochaeta thermophila [Bacteria, Spirochaetota]
Substrates: potassium(1+)
Protein: G0GA88 - Putative transcriptional regulator, Crp/Fnr family - Spirochaeta thermophila (strain ATCC 700085 / DSM 6578 / Z-1203) - 3 TMS
Structures: 6CJQ, 6CJT, 6CJU

1.A.1.5.18  Cyclic nucleotide-gated cation (CNG) channel of 665 aas.
Example: CNG of Drosophila melanogaster [Eukaryota, Metazoa, Arthropoda]
Substrates: cation
Protein: CngA (Q24278) - Cyclic nucleotide-gated cation channel subunit A - Drosophila melanogaster (Fruit fly) - 4 TMS - Membrane / Multi-pass membrane protein

1.A.1.5.19  TAX-2 cyclic nucleotide-gated cation channel-B (CNGB) of 800 aas (Wojtyniak et al. 2013).
Example: TAX-2 CNGB of Caenorhabditis elegans [Eukaryota, Metazoa, Nematoda]
Substrates: cation
Protein: tax-2 (G5EEE2) - Protein TAX-2 - Caenorhabditis elegans - 8 TMS

1.A.1.5.20  TAX-4 cyclic nucleotide-gated cation channel A (CNGA) of 733 aas (Wojtyniak et al. 2013). Li et al. 2017 determined the 3.5 Å resolution single-particle electron cryo-microscopy structure in the cyclic guanosine monophosphate (cGMP)-bound open state. The channel has an unusual voltage-sensor-like domain, accounting for its deficient voltage dependence. A carboxy-terminal linker connecting S6 and the cyclic-nucleotide-binding domain interacts directly with both the voltage sensor-like domain and the pore domain, forming a gating ring that couples conformational changes triggered by cyclic nucleotide binding to the gate. The selectivity filter is lined by the carboxylate side chain of a functionally important glutamate and three rings of backbone carbonyls (Li et al. 2017).
Example: TAX-4 CNGA of Caenorhabditis elegans [Eukaryota, Metazoa, Nematoda]
Substrates: cation
Protein: tax-4 (Q03611) - Cyclic nucleotide-gated channel - Caenorhabditis elegans - 4 TMS - Membrane / Multi-pass membrane protein
Structures: 5H3O, 6WEJ, 6WEK, 6WEL

1.A.1.5.21  K+ channel protein, PAK2.1 of 543 aas. Contains a cyclic nucleotide-binding domain (Ling et al. 1998; Jegla and Salkoff 1995).
Example: PAK2.1 of Paramecium tetraurelia [Eukaryota, Ciliophora]
Substrates: potassium(1+)
Protein: Q6JV75 - K+-channel protein PAK2.1 - Paramecium tetraurelia - 7 TMS

1.A.1.5.22  K+ channel protein, PAK11-MAC of 772 aas. Contains a cyclic nucleotide-binding domain (Ling et al. 1998; Jegla and Salkoff 1995).
Example: PAK11-MAC of Paramecium tetraurleia [Eukaryota, Ciliophora]
Substrates: potassium(1+)
Protein: O96386 - Potassium channel PAK11 protein - Paramecium tetraurelia - 6 TMS

1.A.1.5.23  Cyclic nuceotide-gated Na+ channel of 729 aas and 6 putative TMSs, CNGC19. It is constitutively expressed in roots but induced in leaves and shoots under conditions of salt (NaCl) stress (Kugler et al. 2009). CNG19 and CNGC20 self-associate, form heteromeric complexes, and these complexes arei phosphorylated and stabilized by BOTRYTIS INDUCED KINASE1 (BIK1). Tight control of the CNG19/CNGC20 Ca2+ ion channel is important for regulating immunity (Zhao et al. 2021).
Example: CNGC19 of Arabidopsis thaliana [Eukaryota, Viridiplantae, Streptophyta]
Substrates: sodium(1+)
Protein: CNGC19 (Q9LDR2) - Putative cyclic nucleotide-gated ion channel 19 - Arabidopsis thaliana (Mouse-ear cress) - 7 TMS - Cell membrane / Multi-pass membrane protein

1.A.1.5.24  Cyclic nucleotide-gated Na+ channel of 764 aas and 6 putative TMSs, CNGC20. Induced in shoots in response to salt (NaCl) stress (Kugler et al. 2009). CNGC20 self-associates, forms heteromeric complexes with CNGC19, and is phosphorylated and stabilized by BOTRYTIS INDUCED KINASE1 (BIK1). Tight control of the CNGC20 Ca2+ ion channel is important for regulating immunity (Zhao et al. 2021). Spermidine may play a role in salt stress in rice (Saha et al. 2020).
Example: CNGC20 of Arabidopsis thaliana [Eukaryota, Viridiplantae, Streptophyta]
Substrates: sodium(1+)
Protein: CNGC20 (Q9LD37) - Probable cyclic nucleotide-gated ion channel 20, chloroplastic - Arabidopsis thaliana (Mouse-ear cress) - 5 TMS - Plastid / Multi-pass membrane protein

1.A.1.5.25  Putative cyclic AMP-activated K+ channel protein, annotated in GenBank as a Crp homologue with a CAP_ED domain N-terminal and a helix-turn-hexix (HTH) domain C-terminal. This protein has two poorly hydrophobic peaks at ~ residue # 85 and 165, with a potential "P-loop" between these two peaks. All of the cyclic nucleotide regulated channels in subfamily 2.A.1.5 have the two TMSs separated by about 80 residues with the P-loop inbetween. Maybe the cAMP binding domains in the transcription factors and the channel proteins are derived from a common origin, and are therefore homologous.
Example: Bacteria Actinobacteria Putative K+ channel homologue of Bifidobacterium longum

1.A.1.5.26  Cyclic nuceotide gated channel of 706 aas, CNGC18. It is the essential Ca2+ channel for pollen tube guidance (Gao et al. 2016). MLO5 and MLO9 selectively recruit the Ca2+ channel CNGC18-containing vesicles to the plasma membrane through the R-SNARE proteins, VAMP721 and VAMP722 in trans mode. Meng et al. 2020 identified members of the conserved 7 TMS MLO family (expressed in the pollen tube) as tethering factors for Ca2+ channels, revealing a mechanism of molecular integration of extracellular ovular cues and selective exocytosis. This work sheds light on the general regulation of MLO proteins in cell responses to environmental stimuli (Meng et al. 2020).
Example: CNGC18 of Arabidopsis thaliana (Mouse-ear cress) [Eukaryota, Viridiplantae, Streptophyta]
Substrates: calcium(2+)
Protein: CNGC18 (Q9LEQ3) - Cyclic nucleotide-gated ion channel 18 - Arabidopsis thaliana (Mouse-ear cress) - 7 TMS - Cell membrane / Multi-pass membrane protein

1.A.1.5.27  CNGC15 of 678 aas and 6 TMSs. In Medicago truncatula, three such channels, CNGC15a, b and c, are required for nuclear calcium oscillations, spiking and subsequent symbiotic responses. These three channels form a complex with the potassium permeable channel, DMI1 (TC# 1.A.1.23.1), in the nuclear envelope. They are expressed in flowers and pods, and mutants in these channels have decreased fertilization rates (Charpentier et al. 2016).
Example: CNG15 of Arabidopsis thaliana [Viridiplantae, Streptophyta]
Substrates: calcium(2+)
Protein: CNGC15 (Q9SL29) - Putative cyclic nucleotide-gated ion channel 15 - Arabidopsis thaliana (Mouse-ear cress) - 7 TMS - Cell membrane / Multi-pass membrane protein

1.A.1.5.28  The cyclic nucleotide-gated cation channel, CNG-1 of 661 aas and 6 TMSs. CNG-1 functions in multiple capacities to link nutritional information with behavioral output (He et al. 2016).
Example: CNG-1 of Caenorhabditis elegans [Eukaryota, Metazoa, Nematoda]
Substrates: cation
Protein: cng-1 (A8WI01) - Cyclic Nucleotide Gated channel - Caenorhabditis elegans - 7 TMS

1.A.1.5.29  spHCN1 is a pacemaker hyperpolarization-activated cyclic nucleotide-gated (HCN) non-selective cation channel of 767 aas and 6 TMSs that opens due to inward movement of the positive charges in the fourth TMS (S4). This channel is similar to a COOH-terminal-deleted HCN1 channel, suggesting that the main functional differences between spHCN and HCN1 channels are due to differences in their COOH termini (Vemana et al. 2004). These channels open after only two S4s have moved, and S4 motion is rate limiting during voltage activation of spHCN channels (Bruening-Wright et al. 2007). HCN channels regulate electrical activity in the heart and brain. Distinct from mammalian isoforms, the sea urchin (spHCN) channel exhibits strong voltage-dependent inactivation in the absence of cAMP (Idikuda et al. 2018). The voltage sensor undergoes a large downward motion during hyperpolarization (Dai et al. 2019). Sea urchin HCN1 and 2 (TC# 1.A.1.5.33) (spHCN) channels undergo inactivation with hyperpolarization which occurs only in the absence of cyclic nucleotide (Dai et al. 2021). Removing cAMP produces a largely rigid-body rotation of the C-linker relative to the transmembrane domain, bringing the A' helix of the C-linker in close proximity to the voltage-sensing S4 helix. In addition, rotation of the C-linker is elicited by hyperpolarization minus cAMP. Thus, in contrast to electromechanical coupling for channel activation - the A' helix serves to couple the S4-helix movement for channel inactivation, which is likely a conserved mechanism for CNBD-family channels (Dai et al. 2021).
Example: HPN1 of Strongylocentrotus purpuratus (Purple sea urchin) [Eukaryota, Metazoa, Echinodermata]
Substrates: calcium(2+), sodium(1+), potassium(1+)
Protein: SPIH (O76977) - Hyperpolarization-activated (Ih) channel - Strongylocentrotus purpuratus (Purple sea urchin) - 6 TMS
Structures: 2PTM

1.A.1.5.30  Hyperpolarization-activated cyclic nucleotide-modulated cation channel splice variant ABs-II of 682 aas and probably 6 TMSs, Ih channel encoded by the PIIH gene (Ouyang et al. 2007).
Example: Ih channel of Panulirus interruptus (California spiny lobster) (Palinurus interruptus) [Eukaryota, Metazoa, Arthropoda]
Substrates: cation
Protein: Q06IP1 - Hyperpolarization-activated cyclic nucleotide-modulated cation channel splice variant ABs-II - Panulirus interruptus (California spiny lobster) - 4 TMS

1.A.1.5.31  Multi-domain cation channel with a C-terminal cyclic nucleotide-binding domain; of 465 aas and 6 TMS, LliK. Cyclic nucleotide-gated (CNG) and hyperpolarization-activated cyclic nucleotide-regulated (HCN) channels play roles in phototransduction, olfaction, and cardiac pace making. James et al. 2017 used cryoEM to determine the structure of the intact LliK CNG channel. A short S4-S5 linker connects voltage-sensing and pore domains to produce a non-domain-swapped transmembrane architecture. The conformation of the LliK structure may represent a functional state of this channel family not seen before (James et al. 2017).
Example: LliK of Leptospira licerasiae [Bacteria, Spirochaetota]
Substrates: potassium(1+), inorganic cation
Protein: I0XVQ9 - Transporter, cation channel family / cyclic nucleotide-binding domain multi-domain protein - Leptospira licerasiae serovar Varillal str. VAR 010 - 6 TMS
Structures: 5V4S

1.A.1.5.32  HCN1 is a hyperpolarization-activated cyclic nucleotide-gated (HCN) channel of 890 aas and 6 TMSs that opens due to inward movement of the positive charges in the fourth transmembrane domain (S4). These channels open after only two S4s have moved, and S4 motion is rate limiting during voltage activation of spHCN channels (Bruening-Wright et al. 2007). HCN1 exhibits weak selectivity for potassium over sodium ions. It's structure (3.5 Å resolution) is known (Lee and MacKinnon 2017). It contributes to the native pacemaker currents in heart and neurons. It may also mediate responses to sour stimuli. It is inhibited by Cs+, zatebradine, capsazepine and ZD7288 (Gill et al. 2004). HCN1 mutational variants include epileptic encephalopathy and common generalized epilepsy. HCN1 has a pivotal function in brain development and control of neuronal excitability (Marini et al. 2018). The interaction with filamin A seems to contribute to localizing HCN1 channels to specific neuronal areas and to modulating channel activity (Gravante et al. 2004). The HCN domain is required for HCN channel cell-surface expression, and it couples voltage- and cAMP-dependent gating mechanisms (Wang et al. 2020). Changes in the local S4 environment provide a voltage-sensing mechanism for mammalian hyperpolarization-activated HCN channels (Bell et al. 2004). Cation leak is an important pathogenic mechanism in HCN1-mediated developmental and epileptic encephalopathy (DEE), and seizures are exacerbated by sodium channel blockers in patients with HCN1 variants that cause cation leak (McKenzie et al. 2023). HCN1 epilepsy is progressing from genetics and mechanisms to precision therapies (Bleakley and Reid 2023). Opioid-induced hyperalgesia and tolerance are driven by HCN ion channels (Han et al. 2024). A propofol binding site in the voltage sensor domain mediates inhibition of HCN1 channel activity (Burtscher et al. 2025). Propofol rescues voltage-dependent gating of HCN1 channel epilepsy mutants (Kim et al. 2024).
Example: HCN1 of Homo sapiens [Eukaryota, Metazoa, Chordata]
Substrates: sodium(1+), potassium(1+)
Protein: HCN1 (O60741) - Potassium/sodium hyperpolarization-activated cyclic nucleotide-gated channel 1 - Homo sapiens (Human) - 3 TMS - Cell membrane / Multi-pass membrane protein
Structures: 5U6O, 5U6P, 6UQF, 6UQG